Caption: Overview of plant carotenoid biosynthesis pathway and the biology of plant phytoene synthase. Carotenoid biosynthesis starts with GA3P and pyruvate to produce the direct precursor of GGPP. PSY is the first committed and major-rate limiting enzyme in the carotenoid biosynthesis pathway. β-carotene is the most potent provitamin A carotenoid. Abbreviations for metabolites and pathway enzymes can be found in . Protein structure: A high confident structure prediction of Arabidopsis PSY protein (https://www.alphafold.ebi.ac.uk/entry/P37271) with conserved motifs of enzymatic active site indicated. Phylogenetic tree: Land plant PSY proteins can be divided into three large groups (I, II, and III) and PSY genes in each group show tissue-specific expression pattern. Multifaceted regulation: PSY gene expression and activity are under multifaceted regulation by various signals and factors at epigenetic, transcriptional, post-transcriptional, and post-translational levels. Metabolic engineering: PSY is the main target gene of carotenoid metabolic engineering. The design of genetic manipulation of PSY for carotenoid enrichment benefits from the learning process. Improvement: Further understanding of the regulatory mechanisms of PSY and maximization of its activity will enable predictable engineering and breeding to achieve the targeted goals of carotenoid improvement in crops. Sl, Solanum lycopersicum; At, Arabidopsis thaliana; Ej, Eriobotrya japonica; Me, Manihot esculenta; Os, Oryza sativa; Sb, Sorghum bicolor; Zm, Zea mays; Md, Malus domestica; Cr, Chlamydomonas reinhardtii. The database accession numbers of sequences used are: AtPSY (AAA32836), EjPSY1 (KF922363), EjPSY2A (KF922364), EjPSY3 (KF922367), MdPSY1 (KT189149), MdPSY2 (KT189150), MdPSY3 (KT189151), MdPSY4 (KT189152), MePSY1 (ACY42666), MePSY2 (ACY42670), OsPSY1 (AAS18307), OsPSY2 (AK073290), OsPSY3 (DQ356431), SbPSY1 (AY705389), SbPSY3 (AAW28997), SlPSY1 (ABM45873), SlPSY2 (ABU40771), SlPSY3 (Solyc01g005940), ZmPSY1 (AX13806), ZmPSY2 (AAQ91837), ZmPSY3 (DQ356430), and CrPSY (Q6J214).
Paper: Phytoene Synthase: The Key Rate-Limiting Enzyme of Carotenoid Biosynthesis in Plants. Xuesong Zhou, et al. Front Plant Sci. 2022;13:884720. PMC9039723, F1
Pathway figure: Phytoene Synthase: The Key Rate-Limiting Enzyme of Carotenoid Biosynthesis in Plants
